MNXR130413: reaction in the MetaNetX namespace

Reaction: (2E)-decenoyl-CoA = (3Z)-decenoyl-CoA
Mass and charge balanced.
Compounds:
- (2E)-decenoyl-CoA (MNXM1104631; chebi:61406), C31H48N7O17P3S, charge -4, SMILES CCCCCCC/C=C/C(=O)SCCNC(=O)CCNC(=O)[C@H](O)C(C)(C)COP(=O)([O-])OP(=O)([O-])OC[C@H]1O[C@@H](N2C=NC3=C2N=CN=C3N)[C@H](O)[C@@H]1OP(=O)([O-])[O-]
- (3Z)-decenoyl-CoA (MNXM1105997; chebi:195601), C31H48N7O17P3S, charge -4, SMILES CCCCCC/C=C\CC(=O)SCCNC(=O)CCNC(=O)[C@H](O)C(C)(C)COP(=O)([O-])OP(=O)([O-])OC[C@H]1O[C@@H](N2C=NC3=C2N=CN=C3N)[C@H](O)[C@@H]1OP(=O)([O-])[O-]
EC numbers: 5.3.3

The same reaction in each source database:
- Rhea 77195: (3Z)-decenoyl-CoA = (2E)-decenoyl-CoA
- SABIO-RK 11322: 3-cis-Decenoyl-CoA = trans-Dec-2-enoyl-CoA
